Operon: spy
Organism: Escherichia coli K-12 MG1655
Source: RegulonDB 14.5
Location: 1825140-1825625, reverse strand
Promoter sequences: the transcription start is the capital letter

Genes in order:
1. spy (b1743): ATP-independent periplasmic chaperone

Transcription units:
- spy, from promoter spyp (sigma70), start -63 from spy, sequence acactttcattgttttaccgttgctctgattaattgacgctaaagtcagtaaagttaatcTcgtcaacacggcacgctact; activated by CpxR-phosphorylated, BaeR-phosphorylated; ends at a mapped terminator. Strong evidence, PMID 15716448, 9068658, 12354228, 32385082, 24999585, 15686558, 17884222, 23421615.
